gid8b (ZFIN:ZDB-GENE-030515-4)
GO-CAM causal activity model. Organism: Danio rerio.

Annotated activities:
- gid8b acts causally upstream of or within determination of dorsal identity [PMID 28829046]